Curated chemical-gene interactions, Comparative Toxicogenomics Database
Organism: Canis lupus familiaris

Effects on cell and tissue processes:
- [Polychlorinated Biphenyls affects GTP biosynthetic process] which results in decreased abundance of the compound, in Brain (PMID 31195005)

Compound: Guanosine Triphosphate (MeSH D006160)
